# T-box(Arg) regulon

Organism: Clostridium tetani E88
Source: RegPrecise 3
Regulator type: RNA regulatory element
Size: 1 genes in 1 operons
Method: comparative genomics reconstruction; positions are relative to the first gene's start codon

Regulated operons:
Operon argS
  Element: AAAATTCTAGGAAGA... at -261 (score 113.7)
  argS (CTC00966): Arginyl-tRNA synthetase (EC 6.1.1.19)

Biological process: Amino acid metabolism
Effector: Arg-tRNA
Regulator family: RF00230
Regulog: T-box(Arg) - Clostridiaceae
